EEF1B2: pathway-derived functional interactions
Reactome functional interaction network. Organism: Homo sapiens.

- EEF1B2 acts on [catalysis, shared input] EEF1A1.
- EEF1B2 is functionally linked, without direction, to [same complex, shared input] EEF1D, EEF1G.